RHEA:77511: 2-methoxybenzaldehyde + hydrogen cyanide = (2S)-2-hydroxy-2-(2-methoxyphenyl)acetonitrile

Left side:
- 2-methoxybenzaldehyde: CHEBI:172139; formula C8H8O2, charge 0; SMILES COc1ccccc1C=O
- hydrogen cyanide: CHEBI:18407; formula CHN, charge 0; SMILES C#N
Right side:
- (2S)-2-hydroxy-2-(2-methoxyphenyl)acetonitrile: CHEBI:197326; formula C9H9NO2, charge 0; SMILES COc1ccccc1[C@H](O)C#N
Reaction SMILES (left to right): COC1=CC=CC=C1C=O.C#N>>COC1=C([C@H](O)C#N)C=CC=C1
Status: approved, chemically balanced.
Gene Ontology function: GO:0052892 aromatic (S)-hydroxynitrile lyase activity
Comment: Published in: Schmidt, M., Herve, S., Klempier, N. and Griengl, H. Preparation of optically active cyanohydrins using the (S)-hydroxynitrile lyase from Hevea brasiliensis. Tetrahedron 52 (1996) 7833–7840 DOI=10.1016/0040-4020(96)00354-7
Specific form of: an aromatic (S)-hydroxynitrile = an aromatic aldehyde + hydrogen cyanide (RHEA:54660)

Enzymes curated in Swiss-Prot (1 proteins, 1 organisms):
- Hevea brasiliensis (Para rubber tree) (Siphonia brasiliensis): HNL, (S)-hydroxynitrile lyase (P52704; experimental)
